Peroxisomal carnitine O-octanoyltransferase (gene CROT, UniProt Q9UKG9, HMDBP00307, locus 7q21.1); also called COT

Organism: Homo sapiens
Type: enzyme
EC: 2.3.1.137
Location: Peroxisome (Potential)
General function: Involved in acyltransferase activity
Specific function: Beta-oxidation of fatty acids. The highest activity concerns the C6 to C10 chain length substrate. Converts the end product of pristanic acid beta oxidation, 4,8-dimethylnonanoyl-CoA, to its corresponding carnitine ester.
Domains: Carn_acyltransf (PF00755)

Pathways
Adrenoleukodystrophy, X-linked (SMP00516); Biosynthesis of unsaturated fatty acids (map01040); Carnitine-acylcarnitine translocase deficiency (SMP00517); fatty acid beta-oxidation; Oxidation of Branched Chain Fatty Acids (SMP00030); Peroxisome (map04146)

Associated metabolites
Cer(d18:1/20:0); L-Carnitine (PMID 15155769, 16681386); Caproic acid; Caprylic acid; Capric acid; Dodecanoic acid; Coenzyme A; 4,8 Dimethylnonanoyl carnitine; Octanoylcarnitine; Octanoyl-CoA; 4,8-Dimethylnonanoyl-CoA (PMID 9469587)

Gene Ontology
Biological process: generation of precursor metabolites and energy; fatty acid beta-oxidation using acyl-CoA oxidase; transport; medium-chain fatty acid metabolic process
Cellular component: peroxisomal matrix
Function: catalytic activity; transferase activity; transferase activity, transferring acyl groups; transferase activity, transferring acyl groups other than amino-acyl groups; acyltransferase activity
Molecular function: transferase activity, transferring acyl groups; carnitine O-octanoyltransferase activity

References
PMID 15489334, PMID 12690205, PMID 10486279, PMID 11790793